Possible Homo sapiens genes, matched automatically to the figure's text: SOAT1, STAT1, STAT2, STAT3, STAT4, STAT6, STAT5A, STAT5B, MAP2K7, MAP2K1, MAP2K2, EPHB2, MAPK1, MAPK3, AKT1, AKT2, AKT3, PIK3CA, PIK3CB, PIK3CD, PIK3CG, PIK3R3, PIK3R4, PIK3R5, PIK3R6, PIK3R1, PIK3R2, CD274, FGFR1, FGFR2, FGFR3, FGFR4, FGFRL1, NECTIN4, CTLA4, PDCD1, RPL17

Caption: Mechanisms of action for the FDA-approved treatments for advanced/metastatic urothelial carcinoma. There are currently 6 FDA-approved agents for the treatment of MIBC, which work through diverse mechanisms, including checkpoint inhibition and blockage of the FGFR signaling pathway (). The therapeutic agents are marked by asterisks and are in bolded boxes.
Paper: Elucidation of Novel Molecular Targets for Therapeutic Strategies in Urothelial Carcinoma: A Literature Review. Blessie Elizabeth Nelson, et al. Front Oncol. 2021;11:705294. PMC8374860, F1
Pathway figure: Elucidation of Novel Molecular Targets for Therapeutic Strategies in Urothelial Carcinoma: A Literature Review
